NOTCH signaling pathway
The NOTCH signaling pathway in normal and malignant blood cell production. Sukanya Suresh, et al. J Cell Commun Signal. 2015 Mar;9(1):5-13. PMC4414835, F2

NOTCH signaling pathway. In the golgi apparatus the Notch receptor undergoes proteolytic processing, which is S1 cleavage mediated by Furin proteases. The receptor is transported to the cell surface membrane. The extracellular domain of the Notch receptor (Notch-ECD) in the signalling cell binds with the Notch ligands (Delta, Jagged, Serrate) expressed by the adjacent cell. This induces the second proteolytic step, S2 cleavage by ADAM metalloproteases, and leads to the endocytosis of the Notch-ECD into the ligand-expressing cell. This is followed by the release of the Notch intracellular domain (Notch-ICD) with a tethered membrane. This is now a substrate for the gamma secretase enzyme complex, which cleaves the Notch-ICD from the membrane by S3 and S4 cleavages. The resulting active Notch-ICD translocates to the nucleus and interacts with the CSL protein. In the absence of Notch-ICD, the CSL is bound to co-repressor. Binding of Notch-ICD with CSL results in the formation of an active complex with MAML and other co-activators and leads to the transcription of Notch targets HES and HEY
